Caption: CRISPR-driven synthetic biology toolkit for microalgal metabolic engineering. This diagram illustrates a comprehensive CRISPR-based toolkit tailored for microalgal metabolic engineering. At the core are dead CRISPR proteins (dCas9/dCas12), serving as a versatile “Swiss Army Knife” with five modular capabilities: transcriptional control (Labels: A. Transcription, B. Promoter, C. Gene) epigenome engineering for stable chromatin remodeling, precision base and prime editing without double-strand breaks, multiplexed systems for coordinated pathway rewiring, and biosensor logic gates enabling autonomous dynamic control. These tools enable enhanced productivity and robustness in photosynthesis and stress tolerance, high-value compound synthesis (lipids/biofuels, carotenoids/PUFAs, proteins), and smart carbon utilization through optimized CO2 fixation and flux redirection. The orange box highlights the future integration of gRNA design, automation for high-throughput screening, and biocontainment strategies. The conceptual overview diagram underscores the toolkit’s multifunctionality
Paper: Beyond Cutting: CRISPR-Driven Synthetic Biology Toolkit for Next-Generation Microalgal Metabolic Engineering. Limin Yang, et al. Int J Mol Sci. 2025 Aug;26(15). PMC12347677, F1
Pathway figure: CRISPR-driven synthetic biology toolkit for microalgal metabolic engineering
